FATTY ACID ELONGATION in Cricetulus griseus
Subsystem of iCHOv1, a genome-scale metabolic model of Cricetulus griseus. It holds 8 reactions and 6 genes.

reaction | equation | compartment | EC | gene rule | PMID
Fatty acid biosynthesis (n-C8:0ACP), lumped reaction | Acetyl-ACP + 9 H+ + 3 Malonyl CoA + 6 Nicotinamide adenine dinucleotide phosphate - reduced => 3 CO2 + 3 Coenzyme A + 3 H2O + 6 Nicotinamide adenine dinucleotide phosphate + Octanoyl-ACP (n-C8:0ACP) | cytosol | - | Fasn | -
Fatty acid biosynthesis (n-C10:0ACP) | 3 H+ + Malonyl CoA + 2 Nicotinamide adenine dinucleotide phosphate - reduced + Octanoyl-ACP (n-C8:0ACP) => CO2 + Coenzyme A + Decanoyl-ACP (n-C10:0ACP) + H2O + 2 Nicotinamide adenine dinucleotide phosphate | cytosol | - | Fasn | -
Fatty-acid biosynthesis (n-C12:0ACP) | Decanoyl-ACP (n-C10:0ACP) + 3 H+ + Malonyl CoA + 2 Nicotinamide adenine dinucleotide phosphate - reduced => CO2 + Coenzyme A + Dodecanoyl-ACP (n-C12:0ACP) + H2O + 2 Nicotinamide adenine dinucleotide phosphate | cytosol | - | Fasn | -
Fatty-acid biosynthesis (n-C14:0ACP) | Dodecanoyl-ACP (n-C12:0ACP) + 3 H+ + Malonyl CoA + 2 Nicotinamide adenine dinucleotide phosphate - reduced => CO2 + Coenzyme A + H2O + Myristoyl-ACP (n-C14:0ACP) + 2 Nicotinamide adenine dinucleotide phosphate | cytosol | - | Fasn | -
Fatty-acid biosynthesis (n-C16:0ACP) | 3 H+ + Malonyl CoA + Myristoyl-ACP (n-C14:0ACP) + 2 Nicotinamide adenine dinucleotide phosphate - reduced => CO2 + Coenzyme A + H2O + 2 Nicotinamide adenine dinucleotide phosphate + Palmitoyl-ACP (n-C16:0ACP) | cytosol | - | Fasn | -
Fatty-acid biosynthesis (n-C18:0ACP) | 3 H+ + Malonyl CoA + 2 Nicotinamide adenine dinucleotide phosphate - reduced + Palmitoyl-ACP (n-C16:0ACP) => CO2 + Coenzyme A + H2O + 2 Nicotinamide adenine dinucleotide phosphate + Octadecanoyl-ACP (n-C18:0ACP) | cytosol | - | Fasn | -
Fatty acyl-coa synthase (n-C8:0ACP) mitochondrial, lumped reaction | Acetyl-ACP + 9 H+ + 3 Malonyl-[acyl-carrier protein] + 3 Nicotinamide adenine dinucleotide - reduced + 3 Nicotinamide adenine dinucleotide phosphate - reduced => 3 Acyl carrier protein + 3 CO2 + 3 H2O + 3 Nicotinamide adenine dinucleotide + 3 Nicotinamide adenine dinucleotide phosphate + Octanoyl-ACP (n-C8:0ACP) | mitochondria | - | Oxsm and Cbr4 and Rpp14 and Hsd17b8 and Mecr | -
B-ketoacyl synthetase (palmitate, n-C16:0) | Acetyl-CoA + 20 H+ + 7 Malonyl CoA + 14 Nicotinamide adenine dinucleotide phosphate - reduced => 7 CO2 + 8 Coenzyme A + 6 H2O + Hexadecanoate (n-C16:0) + 14 Nicotinamide adenine dinucleotide phosphate | cytosol | 2.3.1.85, 2.3.1.41 | Fasn | -